Relations of Homo sapiens XPA in PhosphoSitePlus, through Pathway Commons

XPA has its phosphorylation controlled by ATM [PMID 16540648, 17525332, 19586908, 23178497, 23186163, 30327428 and 2 more]; ATR [PMID 16540648, 17525332, 19586908, 23178497, 23186163, 30327428 and 2 more]; PRKDC [PMID 16540648, 17525332, 19586908, 23178497, 23186163, 30327428 and 2 more].